DUMP biosynthesis in Acinetobacter baylyi (strain ATCC 33305 / BD413 / ADP1)

Class: Pyrimidine metabolism

Sub-pathway: dUMP from dCTP (dUTP route)
Step 1 of 2: dCTP deaminase, gene dcd (ACIAD0776), UniProt Q6FE29, EC 3.5.4.13
  dCTP + H2O + H(+) = dUTP + NH4(+) [RHEA:22680]
  Evidence for the pathway: by sequence model
Step 2 of 2: Deoxyuridine 5'-triphosphate nucleotidohydrolase, gene dut (ACIAD0901), UniProt Q6FDR0, EC 3.6.1.23
  dUTP + H2O = dUMP + diphosphate + H(+) [RHEA:10248]
  Cofactors: Mg(2+)
  Function: This enzyme is involved in nucleotide metabolism: it produces dUMP, the immediate precursor of thymidine nucleotides and it decreases the intracellular concentration of dUTP so that uracil cannot be incorporated into DNA.
  Evidence for the pathway: by sequence model
